Lawsone
KEGG compound C10368

## Properties
* Formula: C10H6O3
* Exact mass: 174.0317
* Mol weight: 174.15

## Classification
* Phytochemical compounds > Others > Naphthoquinones > alpha-Naphthoquinones

## Cross-references
* CAS: 83-72-7
* PubChem: 12554
* ChEBI: 44401
* KNApSAcK: C00002837
* PDB-CCD: NQ[PDBj]
* NIKKAJI: J4.642F
